dTDP-L-rhamnose biosynthesis II

Organisms with evidence: Arabidopsis thaliana
Source: PlantCyc 17.0

Reaction steps:
1. dTTP + α-D-glucopyranose 1-phosphate + H+ => dTDP-α-D-glucose + pyrophosphate (EC 2.7.7.24; DTDPGLUCOSEPP-RXN)
   no enzyme is linked to this step in the database
2. dTDP-α-D-glucose => H2O + dTDP-4-dehydro-6-deoxy-α-D-glucopyranose (EC 4.2.1.46; DTDPGLUCDEHYDRAT-RXN)
   no enzyme is linked to this step in the database
3. H+ + dTDP-4-dehydro-6-deoxy-α-D-glucopyranose + NADPH => dTDP-β-L-rhamnose + NADP+ (RXN-5461)
   enzyme: nucleotide rhamnose synthase [Arabidopsis thaliana], encoded by NRS/ER (AT1G63000); evidence: PMID 15020741. Note: The enzyme encoded by the Arabidopsis NRS/ER gene has been shown to act as a nucleotide-rhamnose synthase able to convert both UDP-glucose and dTDP-glucose into UDP-rhamnose and TDP-rhamnose, respectively. The complete enzymatic characterization of NRS/ER was not possible due to low conversion rates of UDP-glucose to UDP-4-keto-6-deoxy-glucose, allowing for small amounts of substrate for NRS/ER.

Genes (1): NRS/ER

Identifier: PWY-3221
Pathway class: dTDP-L-Rhamnose-Biosynthesis
References: PMID 15020741, 11554483

Summary:
General Information: L-Rhamnose is a component of the plant cell wall pectic polysaccharides rhamnogalacturonan I and rhamnogalacturonan II and is also present in diverse secondary metabolites incliding anthocyanins, flavonoids and triterpenoids. Rhamnosyl transferases have been shown to utilize UDP-β-L-rhamnose as the donor substrate [PMID 1939145, 15020741], although in mung bean (Vigna radiata), both dTDP-β-L-Rhamnose and UDP-β-L-rhamnose were reported to act as sugar donors for the rhamnosylation of flavonoids [PMID 13864832]. In general UDP-D-glucose is used in plants rather than dTDP-D-glucose as a precursor in the de novo synthesis of L-rhamnose. Pathway Characteristics: Compared to the bacterial biosynthesis pathway of dTDP-L-rhamnose from dTDP-D-glucose which involves three enzymes (dehydratase, epimerase and reductase, see dTDP-L-rhamnose biosynthesis I in MetaCyc), its plant homologue only has two steps, the latter two enzymatic activities (epimerase and reductase) being performed by one unique enzyme, NRS/ER [PMID 15020741]. To date the existence of a dTDP-D-glucose-4,6-dehydratase has not been experimentally proven in plants.
